An enzyme

Reaction:
  Hydrolysis of (1->2)-alpha-D-(4-O-methyl)glucuronosyl links in the main chain of hardwood xylans

The enzyme described above: xylan alpha-1,2-glucuronosidase
EC 3.2.1.131
Class: Hydrolases > Glycosylases > Glycosidases, i.e. enzymes that hydrolyse O- and S-glycosyl compounds
Systematic name: xylan 2-alpha-D-(4-O-methyl)glucuronohydrolase
Also called: 1,2-alpha-glucuronidase; alpha-(1->2)-glucuronidase; xylan alpha-D-1,2-(4-O-methyl)glucuronohydrolase

History:
  EC 3.2.1.131 created 1990

References:
  Ishihara M and Shimizu K. alpha-(1->2)-Glucuronidase in the enzymatic saccharification of hardwood xylan .1. Screening of alpha-glucuronidase producing fungi. Mokuzai Gakkaishi 34:58-64 (1988)
